# hsa-miR-23b-5p

Organism: Mus musculus
Source: miRTarBase
Content: experimentally tested microRNA to target interactions; genes are those of the organism named

Weak evidence from HITS-CLIP聽, PMID 24038734 (1):
Tmem127
